Relations of Homo sapiens VPS35L in Comparative Toxicogenomics Database, through Pathway Commons

VPS35L is affected by Aflatoxin B2 alpha [PMID 30157460]; Delta(9)-tetrahydrocannabinol [PMID 29691375]; Resveratrol [PMID 23557933]; aflatoxin B1 [PMID 30157460]; arsenite(3-) [PMID 23974009]; benzo[a]pyrene [PMID 30157460]; bisphenol A [PMID 25181051, 29275510, 31601247, 33376534]; butanal [PMID 26079696]; calcitriol [PMID 16002434]; cyclosporin A [PMID 20106945]; hydrogen peroxide [PMID 18951874]; ivermectin [PMID 32959892]; paracetamol [PMID 21420995, 29067470, 33387578]; sodium arsenite [PMID 34032870]; temozolomide [PMID 31758290]; theophylline [PMID 18951874]; valproic acid [PMID 23179753, 25979313, 28001369, 29154799].